# RNF114
Type: protein
Organism: Homo sapiens
Identifier: Q9Y508
Protein name: E3 ubiquitin-protein ligase RNF114

Curated causal relations that act on it:
- Ub:E2 (complex: E2 conjugating enzyme, Ubiquitin) up-regulates the activity of RNF114 by ubiquitination.
  Evidence (PMID 34199813; Homo sapiens): The ubiquitination process is mediated sequentially by three classes of enzymes consisting of a Ub-activating enzyme E1, a Ub-conjugating enzyme E2, and a Ub ligase E3. Ub is first activated by E1 in an adenosine 5′-triphosphate (ATP)-dependent manner t